EC 2.1.1.307: 8-demethyl-8-(2,3-dimethoxy-alpha-L-rhamnosyl)tetracenomycin-C 4'-O-methyltransferase (BRENDA)
Reaction: S-adenosyl-L-methionine + 8-demethyl-8-(2,3-di-O-methyl-alpha-L-rhamnosyl)tetracenomycin C = S-adenosyl-L-homocysteine + 8-demethyl-8-(2,3,4-tri-O-methyl-alpha-L-rhamnosyl)tetracenomycin C
Class: Transferases > Transferring one-carbon groups > Methyltransferases
Synonyms: ElmMIII
BRENDA pathways: elloramycin biosynthesis
MetaCyc pathways: elloramycin biosynthesis

Protein in Streptomyces olivaceus: elmMIII (Q9AJU0) [Patallo 2001, Ramos 2008]
Natural substrates and products in Streptomyces olivaceus: S-adenosyl-L-methionine + 8-demethyl-8-(2,3-O-dimethyl-alpha-L-rhamnosyl)-tetracenomycin C; comment, then products: the enzyme is involved in the biosynthesis of the polyketide elloramycin S-adenosyl-L-homocysteine + 8-demethyl-8-(2,3,4-O-trimethyl-alpha-L-rhamnosyl)-tetracenomycin C [Patallo 2001]; S-adenosyl-L-methionine + 8-demethyl-8-(2,3-O-dimethyl-alpha-L-rhamnosyl)-tetracenomycin C -> S-adenosyl-L-homocysteine + 8-demethyl-8-(2,3,4-O-trimethyl-alpha-L-rhamnosyl)-tetracenomycin C (the enzyme is involved in the biosynthesis of the polyketide elloramycin) [Ramos 2008]
Substrates and products in Streptomyces olivaceus: S-adenosyl-L-methionine + 8-demethyl-8-(2,3-O-dimethyl-alpha-L-rhamnosyl)-tetracenomycin C the enzyme is involved in the biosynthesis of the polyketide elloramycin; products: S-adenosyl-L-homocysteine + 8-demethyl-8-(2,3,4-O-trimethyl-alpha-L-rhamnosyl)-tetracenomycin C [Patallo 2001]; S-adenosyl-L-methionine + 8-demethyl-8-alpha-L-oleandrosyl-tetracenomycin C no activity with 8-demethyl-8-alpha-L-olivosyl tetracenomycin C or 8-demethyl-8-alpha-L-rhamnosyl tetracenomycin C; products: S-adenosyl-L-homocysteine + 8-demethyl-8-(4-O-methyl-alpha-L-oleandrosyl)-tetracenomycin C [Patallo 2001]; S-adenosyl-L-methionine + 8-demethyl-8-alpha-L-oleandrosyl-tetracenomycin C -> S-adenosyl-L-homocysteine + 8-demethyl-8-(4-O-methyl-alpha-L-oleandrosyl)-tetracenomycin C (no activity with 8-demethyl-8-alpha-L-olivosyl tetracenomycin C or 8-demethyl-8-alpha-L-rhamnosyl tetracenomycin C) [Ramos 2008]
Function in Streptomyces olivaceus: physiological function the enzyme is involved in the biosynthesis of the polyketide elloramycin [Patallo 2001]; physiological function (the enzyme is involved in the biosynthesis of the polyketide elloramycin) [Ramos 2008]
Subunits in Streptomyces olivaceus: x * 29043, calculated from sequence [Patallo 2001]; x * 29044, calculated from sequence [Ramos 2008]
Molecular weight in Streptomyces olivaceus: 29043 x * 29043, calculated from sequence [Patallo 2001]; 29044 Da (x * 29044, calculated from sequence) [Ramos 2008]
Cloning in Streptomyces olivaceus: expression in Escherichia coli [Patallo 2001]; expression in Streptomyces albus [Ramos 2008]
Names used in Streptomyces olivaceus: ElmMIII [Patallo 2001, Ramos 2008]

Protein in Streptomyces olivaceus Tü2353: elmMIII (Q9AJU0) [Patallo 2001, Ramos 2008]
Natural substrates and products in Streptomyces olivaceus Tü2353: S-adenosyl-L-methionine + 8-demethyl-8-(2,3-O-dimethyl-alpha-L-rhamnosyl)-tetracenomycin C; comment, then products: the enzyme is involved in the biosynthesis of the polyketide elloramycin S-adenosyl-L-homocysteine + 8-demethyl-8-(2,3,4-O-trimethyl-alpha-L-rhamnosyl)-tetracenomycin C [Patallo 2001]; S-adenosyl-L-methionine + 8-demethyl-8-(2,3-O-dimethyl-alpha-L-rhamnosyl)-tetracenomycin C -> S-adenosyl-L-homocysteine + 8-demethyl-8-(2,3,4-O-trimethyl-alpha-L-rhamnosyl)-tetracenomycin C (the enzyme is involved in the biosynthesis of the polyketide elloramycin) [Ramos 2008]
Substrates and products in Streptomyces olivaceus Tü2353: S-adenosyl-L-methionine + 8-demethyl-8-(2,3-O-dimethyl-alpha-L-rhamnosyl)-tetracenomycin C the enzyme is involved in the biosynthesis of the polyketide elloramycin; products: S-adenosyl-L-homocysteine + 8-demethyl-8-(2,3,4-O-trimethyl-alpha-L-rhamnosyl)-tetracenomycin C [Patallo 2001]; S-adenosyl-L-methionine + 8-demethyl-8-alpha-L-oleandrosyl-tetracenomycin C no activity with 8-demethyl-8-alpha-L-olivosyl tetracenomycin C or 8-demethyl-8-alpha-L-rhamnosyl tetracenomycin C; products: S-adenosyl-L-homocysteine + 8-demethyl-8-(4-O-methyl-alpha-L-oleandrosyl)-tetracenomycin C [Patallo 2001]; S-adenosyl-L-methionine + 8-demethyl-8-alpha-L-oleandrosyl-tetracenomycin C -> S-adenosyl-L-homocysteine + 8-demethyl-8-(4-O-methyl-alpha-L-oleandrosyl)-tetracenomycin C (no activity with 8-demethyl-8-alpha-L-olivosyl tetracenomycin C or 8-demethyl-8-alpha-L-rhamnosyl tetracenomycin C) [Ramos 2008]

References:
[Patallo 2001] Patallo, E.P.; Blanco, G.; Fischer, C.; Brana, A.F.; Rohr, J.; Mendez, C.; Salas, J.A. Deoxysugar methylation during biosynthesis of the antitumor polyketide elloramycin by Streptomyces olivaceus. Characterization of three methyltransferase genes (2001), J. Biol. Chem., 276, 18765-18774.
[Ramos 2008] Ramos, A.; Lombo, F.; Brana, A.F.; Rohr, J.; Mendez, C.; Salas, J.A. Biosynthesis of elloramycin in Streptomyces olivaceus requires glycosylation by enzymes encoded outside the aglycon cluster (2008), Microbiology, 154, 781-788.